Reaction: 2-alpha-D-glucosyl-D-glucose:phosphate beta-D-glucosyltransferase
KEGG reaction R07264

Equation
2-alpha-D-Glucosyl-D-glucose + Orthophosphate <=> D-Glucose + beta-D-Glucose 1-phosphate

Compounds
  Orthophosphate (C00009, H3PO4)
  D-Glucose (C00031, C6H12O6)
  beta-D-Glucose 1-phosphate (C00663, C6H13O9P)
  2-alpha-D-Glucosyl-D-glucose (C15548, C12H22O11)

Substrate-product pairs
  D-Glucose / 2-alpha-D-Glucosyl-D-glucose (RC00049)

Enzymes
  kojibiose phosphorylase (EC 2.4.1.230)

Cross-references
  RHEA: 11179
